MNXR168455: Fatty-acid--CoA ligase

Reaction: diphosphate + pentadecanoyl-CoA + AMP = pentadecanoate + ATP + CoA
Mass and charge balanced.
Compounds:
- diphosphate (MNXM11; chebi:33019), HO7P2, charge -3, SMILES [H]OP(=O)([O-])OP(=O)([O-])[O-]
- pentadecanoyl-CoA (MNXM1370960; chebi:74309), C36H60N7O17P3S, charge -4, SMILES CCCCCCCCCCCCCCC(=O)SCCNC(=O)CCNC(=O)[C@H](O)C(C)(C)COP(=O)([O-])OP(=O)([O-])OC[C@H]1O[C@@H](N2C=NC3=C2N=CN=C3N)[C@H](O)[C@@H]1OP(=O)([O-])[O-]
- AMP (MNXM728294; chebi:456215), C10H12N5O7P, charge -2, SMILES NC1=NC=NC2=C1N=CN2[C@@H]1O[C@H](COP(=O)([O-])[O-])[C@@H](O)[C@H]1O
- pentadecanoate (MNXM12597; chebi:78795), C15H29O2, charge -1, SMILES CCCCCCCCCCCCCCC(=O)[O-]
- ATP (MNXM3; chebi:30616), C10H12N5O13P3, charge -4, SMILES NC1=NC=NC2=C1N=CN2[C@@H]1O[C@H](COP(=O)([O-])OP(=O)([O-])OP(=O)([O-])[O-])[C@@H](O)[C@H]1O
- CoA (MNXM727276; chebi:57287), C21H32N7O16P3S, charge -4, SMILES CC(C)(COP(=O)([O-])OP(=O)([O-])OC[C@H]1O[C@@H](N2C=NC3=C2N=CN=C3N)[C@H](O)[C@@H]1OP(=O)([O-])[O-])[C@@H](O)C(=O)NCCC(=O)NCCS
EC numbers: 6.2.1.3 (long-chain-fatty-acid--CoA ligase)

The same reaction in each source database:
- BiGG FACOAL150 (Fatty-acid--CoA ligase): AMP C10H12N5O7P + Diphosphate + Pentadecanoyl Coenzyme A = ATP C10H12N5O13P3 + Coenzyme A + Pentadecanoate  C150  C15H29O2
- BiGG HMR_2948 (Long-Chain-Fatty-Acid Coenzyme A Ligase): AMP C10H12N5O7P + Diphosphate + Pentadecanoyl Coenzyme A = Coenzyme A + ATP C10H12N5O13P3 + Pentadecanoate  C150  C15H29O2
- MetaCyc RXN-20651: pentadecanoate + coenzyme A + ATP => pentadecanoyl-CoA + diphosphate + AMP
- Rhea 44076: pentadecanoate + ATP + CoA = pentadecanoyl-CoA + AMP + diphosphate
- VMH FACOAL150: ATP + Coenzyme A + pentadecanoate => AMP + Diphosphate + pentadecanoyl Coenzyme A
- VMH HMR_2948: ATP + Coenzyme A + pentadecanoate => AMP + Diphosphate + pentadecanoyl Coenzyme A
